EC 1.14.14.23: cholesterol 7alpha-monooxygenase (BRENDA) (part 2 of 4)
Reaction: cholesterol + [reduced NADPH-hemoprotein reductase] + O2 = 7alpha-hydroxycholesterol + [oxidized NADPH-hemoprotein reductase] + H2O

KM:
- 0.0011 mM for 7-dehydrocholesterol (pH 7.4, 30°C); Homo sapiens [Shinkyo 2011]
- 0.0018 mM for lathosterol (7-oxocholestanol formation, pH 7.4, 30°C); Homo sapiens [Shinkyo 2011]
- 0.0021 mM for lathosterol (epoxide formation, pH 7.4, 30°C); Homo sapiens [Shinkyo 2011]
- 0.015 mM for cholesterol (reconstituted enzyme complex); Rattus norvegicus [Ozasa 1981]
- 0.02 mM for O2; Rattus norvegicus [Boyd 1973]
- 0.031 mM for cholesterol (isoenzyme II); Rattus norvegicus [Chiang 1990]
- 0.052 mM for cholesterol (isoenzyme I); Rattus norvegicus [Chiang 1990]

kcat:
- 0.003 s-1 for cholest-4-en-3-one (pH 7.2, 37°C, wild-type enzyme); Homo sapiens [Tempel 2014]
- 0.008 s-1 for cholesterol (pH 7.2, 37°C, wild-type enzyme); Homo sapiens [Tempel 2014]
- 0.015 s-1 for 25-hydroxycholesterol (pH 7.2, 37°C, wild-type enzyme); Homo sapiens [Tempel 2014]
- 0.023 s-1 for cholesterol (pH 7.2, 37°C, T104L mutant enzyme); Homo sapiens [Tempel 2014]
- 0.04 s-1 for 7-dehydrocholesterol (pH 7.4, 30°C); Homo sapiens [Shinkyo 2011]
- 0.0417 s-1 for cholesterol (isoenzyme I); Rattus norvegicus [Chiang 1990]
- 0.06 s-1 for lathosterol (7-oxocholestanol formation, pH 7.4, 30°C); Homo sapiens [Shinkyo 2011]
- 0.0685 s-1 for 27-Hydroxycholesterol (pH 7.2, 37°C, wild-type enzyme); Homo sapiens [Tempel 2014]
- 0.0778 s-1 for cholesterol (isoenzyme II); Rattus norvegicus [Chiang 1990]
- 0.117 s-1 for 27-Hydroxycholesterol (pH 7.2, 37°C, T104L mutant enzyme); Homo sapiens [Tempel 2014]
- 0.117 s-1 for cholest-4-en-3-one (pH 7.2, 37°C, T104L mutant enzyme); Homo sapiens [Tempel 2014]
- 0.12 s-1 for lathosterol (epoxide formation, pH 7.4, 30°C); Homo sapiens [Shinkyo 2011]
- 0.833 s-1 for cholesterol; Rattus norvegicus [Ogishima 1987]

kcat/KM:
- 30 mM-1 s-1 for 7-dehydrocholesterol (pH 7.4, 30°C); Homo sapiens [Shinkyo 2011]
- 30 mM-1 s-1 for lathosterol (7-oxocholestanol formation, pH 7.4, 30°C); Homo sapiens [Shinkyo 2011]
- 50 mM-1 s-1 for lathosterol (epoxide formation, pH 7.4, 30°C); Homo sapiens [Shinkyo 2011]

Specific activity:
- enzyme activity during liver regeneration after hepatectomy, 7alpha-hydroxylase activities recover after day 3 and are not reduced on days 3, 5, or 7 compared to those of sham-operated rats; Rattus norvegicus [Maeda 2005]
- enzyme activity in rats of different strains and with different sexes, overview; Rattus norvegicus [Shin 2005]
- 0.0000034 µmol/min/mg (wild-type Hep-G2 cell microsomes); Homo sapiens [Stroup 2005]
- 0.000022 µmol/min/mg (day 1 after hepatectomy); Rattus norvegicus [Maeda 2005]
- 0.000048 µmol/min/mg (day 1 after sham operation); Rattus norvegicus [Maeda 2005]
- 0.000058 µmol/min/mg (day 3 after sham operation); Rattus norvegicus [Maeda 2005]
- 0.000065 µmol/min/mg (day 3 after hepatectomy); Rattus norvegicus [Maeda 2005]
- 0.000069 µmol/min/mg (day 7 after hepatectomy); Rattus norvegicus [Maeda 2005]
- 0.000075 µmol/min/mg (day 7 after sham operation); Rattus norvegicus [Maeda 2005]
- 0.000092 µmol/min/mg (recombinant enzyme in transformed Hep-G2 cells); Homo sapiens [Stroup 2005]
- 0.00015 µmol/min/mg; Homo sapiens [Nguyen 1990]
- 0.0006 µmol/min/mg (enzyme activity depends on circadian rhythm, minimum activity at 2 p.m.); Rattus norvegicus [Yamada 2000]
- 0.00077 µmol/min/mg (after incubation with 1 unit alkaline phosphatase for 30 min); Homo sapiens [Nguyen 1996]
- 0.00092 µmol/min/mg (after incubation with 1 unit alkaline phosphatase for 30 min); Rattus norvegicus [Nguyen 1996]
- 0.001 µmol/min/mg (enzyme activity depends on circadian rhythm, maximum activity at 10 p.m.); Rattus norvegicus [Yamada 2000]
- 0.00196 µmol/min/mg; Homo sapiens [Nguyen 1996]
- 0.00213 µmol/min/mg; Rattus norvegicus [Nguyen 1996]
- 0.00294 µmol/min/mg (after incubation with 5 units cAMP-dependent protein kinase for 30 min); Homo sapiens [Nguyen 1996]
- 0.00315 µmol/min/mg (after incubation with 5 units cAMP-dependent protein kinase for 30 min); Rattus norvegicus [Nguyen 1996]
- 0.01 µmol/min/mg; Rattus norvegicus [Nguyen 1990]
- 156 µmol/min/mg; Rattus norvegicus [Ogishima 1987]
- 36.7 µmol/min/mg; Rattus norvegicus [Chiang 1990]

Function:
- activation of the vitamin D receptor represses hepatic SHP to increase levels of human CYP7A1 and reduce cholesterol; Homo sapiens [Chow 2014]
- high glucose stimulates bile acid synthesis and induces mRNA expression of cholesterol 7 alpha-hydroxylase, the key regulatory gene in bile acid synthesis. Glucose decreases H3K9 methylation in CYP7A1 chromatin. Knockdown of ATP-citrate lyase, which converts citrate to acetyl-CoA, decreases histone acetylation, and attenuates glucose induction of CYP7A1 mRNA expression; Homo sapiens [Li 2010b]
- identification of a motif of residues that promote cholest-4-en-3-one binding parallel to the heme, thus positioning the C7 atom for hydroxylation. Orientation of cholesterol in the different leaflets of the lipid bilayer can be recognized for further binding by CYP7A1 alone or in complex with protein partners; Homo sapiens [Tempel 2014]
- in farnesoid X receptor-deficient and wild-type mice with hypercholesterolemia, injection of 1alpha,25-dihydroxyvitamin D3 consistently reduces levels of plasma and liver cholesterol and farnesoid X receptor small heterodimer partner Shp mRNA, and increases hepatic Cyp7a1 mRNA and protein. Activation of the vitamin D receptor represses hepatic SHP to increase levels of mouse CYP7A1 and reduce cholesterol; Mus musculus [Chow 2014]
- the ability of CYP125A4 to oxidize 7alpha-hydroxycholesterol is due, at least in part, to the presence of a smaller amino acid side chain facing C-7 of the sterol substrate than in CYP125A3; Mycolicibacterium smegmatis [Frank 2015]
- thyroid hormones regulate cholesterol to bile acid conversion in similar ways in humans and rodent experimental models; Homo sapiens [Lammel Lindemann 2014]
- transgenic mice overexpressing Cyp7a1 in the liver are resistant to high-fat diet-induced obesity, fatty liver, and insulin resistance. Cyp7a1-tg mice show increased hepatic cholesterol catabolism and an increased bile acid pool, they have increased secretion of hepatic very low density lipoprotein but maintained plasma triglyceride homeostasis, phenotype, overview; Mus musculus [Li 2010a]
- evolution (the enzyme belongs to the cytochrome P450 family); Homo sapiens [Lammel Lindemann 2014]
- lipid responses of 67 subjects of different promoter variants -204A > C, 31 AA and 36 AC+ CC, to plant sterols, overview. Compared to AA-subjects, C-carriers show significantly higher adjusted mean reductions in total cholesterol and increases in lathosterol-to-cholesterol ratios; Homo sapiens [De Castro-Oros 2010]
- malfunction (heat shock factor-1 ablation not only eliminates heat shock response, but it also transcriptionally upregulates CYP7A1 and MDR1/P-gp axis in atherogenic western diet-diet fed HSF-1 and low density lipoproteins receptor double knock out mice to reduce atherosclerosis); Mus musculus [Krishnamurthy 2016]
- metabolism (Cyp7a1 is a bile acid-synthetic enzyme suppressed by FXR signaling in both liver and intestine in mice, bile acid profiling in untreated and bile acid-treated liver and intestine, overview); Mus musculus [Fu 2014]
- metabolism (HSF-1 deletion reduces atherosclerosis and enhances dietary cholesterol metabolism, by not only inducing hepatic MDR1/Pgp but also by enhancing CYP7A1 gene expression in the liver. HSF-1 is a metabolic regulator of dietary cholesterol); Mus musculus [Krishnamurthy 2016]
- metabolism (bile acids such as chenodeoxycholic acid (CDCA) activate farnesoid X receptor FXR to increase transcription of small heterodimer partner SHP, an atypical nuclear receptor that lacks a DNA binding domain and represses CYP7A1 activation by suppression of transcription factors, liver receptor homolog-1 (NR5A2) and hepatocyte nuclear factor 4a (NR2A1), which are essential for CYP7A1 expression. A second negative feedback mechanism on CYP7A1 is found in the intestine, where activation of FXR induces fibroblast growth factor 15/19, a hormonal signaling molecule that represses CYP7A1 through interaction with the liver fibroblast growth factor receptor 4 via the c-Jun signaling pathway. Role for the vitamin D receptor on CYP7A1 regulation, overview); Homo sapiens, Mus musculus [Chow 2014]
- metabolism (cholesterol 7alpha-hydroxylase, Cyp7a1, catalyzes the rate-limiting step of the classical pathway of bile acid synthesis and is the major mechanism for cholesterol catabolism and removal from the body. Cyp7a1 regulation, detailed overview); Rattus norvegicus [Wooton-Kee 2010]
- metabolism (hepatic conversion to bile acids is a major elimination route for cholesterol in mammals. CYP7A1 catalyzes the first and rate-limiting step in classic bile acid biosynthesis, converting cholesterol to 7alpha-hydroxycholesterol. Hydroxylation of the ring system of cholesterol in a regio- and stereospecific manner with further oxidation and shortening of the side chain produces water-soluble bile acids with powerful detergent properties to emulsify dietary lipids. Bile acids also serve as signaling molecules that bind to G-protein-coupled receptors and nuclear hormone receptors that regulate lipid, glucose, and energy metabolism); Homo sapiens [Tempel 2014]
- metabolism (the phosphorylation status of CYP7A1 chromatin is important in CYP7A1 regulation, overview); Homo sapiens [Li 2010b]
- metabolism CYP7A1 is an enzyme involved in bile acid synthesis; Homo sapiens [De Castro-Oros 2010]
- physiological function (CYP7A1 overexpression in transgenic mice leads to marked activation of the steroid response element-binding protein 2-regulated cholesterol metabolic network and absence of bile acid repression of lipogenic gene expression in livers. Cyp7a1-tg mice show significantly elevated hepatic cholesterol synthesis rates, but reduced hepatic fatty acid synthesis rates, which is accompanied by increased 14C-glucose-derived acetyl-coenzyme A incorporation into sterols for fecal excret); Rattus norvegicus [Li 2013]
- physiological function (CYP7A1 overexpression leads to marked activation of the steroid response elementbinding protein 2-regulated cholesterol metabolic network and absence of bile acid repression of lipogenic gene expression in livers); Homo sapiens [Li 2013]
- physiological function (cholesterol 7 alpha-hydroxylase plays a critical role in regulation of bile acid synthesis in the liver); Homo sapiens [Song 2010]
- physiological function (cholesterol 7alpha-hydroxylase is the rate-limiting enzyme in the bile acid biosynthetic pathway that converts cholesterol into bile acids in the liver. Bile acids play an important role in maintaining lipid, glucose, and energy homeostasis); Mus musculus [Li 2010a]
- physiological function (heat shock factor-1 knockout enhances cholesterol 7alpha hydroxylase (CYP7A1) and multidrug transporter (MDR1) gene expressions to attenuate atherosclerosis); Mus musculus [Krishnamurthy 2016]
- physiological function (hepatic conversion to bile acids is a major elimination route for cholesterol in mammals. CYP7A1 catalyzes the first and rate-limiting step in classic bile acid biosynthesis, converting cholesterol to 7alpha-hydroxycholesterol); Homo sapiens [Tempel 2014]
- physiological function (regulation of Cyp7a1 expression is critical for maintenance of cholesterol and bile acid homeostasis); Rattus norvegicus [Wooton-Kee 2010]
- physiological function (thyroid hormone modulates serum cholesterol by acting on thyroid hormone receptor beta1 in liver to regulate metabolic gene sets. One important thyroid hormone regulated step involves induction of Cyp7a1, an enzyme in the cytochrome P450 family, which enhances cholesterol to bile acid conversion and plays a crucial role in regulation of serum cholesterol levels); Homo sapiens [Lammel Lindemann 2014]
- physiological function (transgenic mice overexpressing rat enzyme have 2fold higher isoform Cyp7a1 activity and bile acid pool than wild type mice. Gallbladder bile acid composition changes from predominantly cholic acid in wild type to chenodeoxycholic acid in trangenic mice. Transgenic mice have higher biliary and fecal cholesterol and bile acid secretion rates than wild type mice. Hepatic de novo cholesterol synthesis is markedly induced in trangenic mice but intestine fractional cholesterol absorption remains the same as wild type mice despite increased intestine bile acids. Hepatic but not intestinal expression of cholesterol transporters such as ABCG5/G8, SRB1 and bile acid transporters such as ABCB11 are significantly induced in transgenic mice); Rattus norvegicus [Li 2011]
- physiological function (utilization of cholesterol is initiated by three cholesterol hydroxylases, CYP125A3, CYP142A2, and CYP125A4. A CYP125A3/CYP142A2 double knockout mutant of Mycobacterium smegmatis is still able to grow on cholesterol as sole carbom source, albeit at a slower rate than the wild-type); Mycolicibacterium smegmatis [Frank 2015]

Expression:
- CYP7A1 mRNAs have very short half-lives, and bile acids destabilize CYP7A1 mRNA via the 3'-untranslated region; Homo sapiens [Song 2010]
- Forkhead box transcription factor O1 inhibits cholesterol 7alpha-hydroxylase mRNA expression; Homo sapiens [Li 2009]
- Forkhead box transcription factor O1 inhibits cholesterol 7alpha-hydroxylase mRNA expression in livers of high fat diet-fed mice; Mus musculus [Li 2009]
- fibroblast growth factor 19 inhibits cholesterol 7alpha-hydroxylase mRNA expression; Homo sapiens [Song 2009]
- lithocholic acid-acetate and 1alpha,25-dihydroxy-vitamin D3 inhibit cholesterol 7alpha-hydroxylase mRNA expression; Homo sapiens [Han 2009]
- the amount of methionine and cystine in a diet affects cholesterol 7 alpha-hydroxylase activity; Rattus norvegicus [Taniguchi 2008]
- down-regulated (CYP7A1 protein expression in chronic hypothyroid rats is significantly decreased); Rattus norvegicus [Zhou 2009]
- down-regulated (Chlamydia pneumoniae and human cytomegalovirus infections significantly decrease isoform CYP7A1 promoter activity in a dose-dependent manner, with maximal inhibitions of 33% and 32%, respectively); Homo sapiens [Michelini 2012]
- down-regulated (activation of an AMP-activated protein kinase decreases CYP7A1 mRNA, hepatocyte nuclear factor 4alpha protein, and binding to CYP7A1 chromatin); Homo sapiens [Li 2010b]
- down-regulated (bile acid-activated farnesoid X receptor, FXR, inhibits CYP7A1 transcription via activation of FGF15 receptor 4 signaling in hepatocytes, or via FGF19, that strongly inhibits CYP7A1 mRNA expression, overview. miR-122a and miR-422a may destabilize CYP7A1 mRNA to inhibit CYP7A1 expression, putative recognition sequences for miR-122a and miR-422a are localized in the 3'-UTR of human CYP7A1 mRNA); Homo sapiens [Song 2010]
- down-regulated (expression is strongly repressed after 70% partial hepatectomy (during liver regeneration)); Mus musculus [Zhang 2009]
- down-regulated (several negative feedback loops within the liver and small intestine down-regulate Cyp7a1 transcription to prevent accumulation of bile acids to toxic levels. The the JNK/c-Jun pathway is involved in downregulation of Cyp7a1, overview); Rattus norvegicus [Wooton-Kee 2010]
- down-regulated (several nutritive peptides inhibit luciferase expression (cyp7alpha-reporter gene (promoter fragment fused to firefly luciferase))); Homo sapiens [Nass 2008]
- up-regulated (Cyp7a1 is a direct thyroid hormone target gene that responds to physiologic thyroid hormone levels through a set of distinct response elements in its promoter); Homo sapiens [Lammel Lindemann 2014]
- up-regulated (apobec-1 knock-out mice show a decrease in cholesterol 7alpha-hydroxylase mRNA); Mus musculus [Xie 2009]
- up-regulated (atorvastatin induces enzyme Cyp7a1 by suppressing FXR signaling in both liver and intestine. Atorvastatin suppresses the expression of bile acid nuclear receptor farnesoid X receptor (FXR) target genes, namely small heterodimer partner (liver) and fibroblast growth factor 15 (ileum). Atorvastatin increases the mRNAs of the organic cation uptake transporter 1 and cholesterol efflux transporters Abcg5 and Abcg8 in the liver); Mus musculus [Fu 2014]
- up-regulated (heat shock factor-1 knockout enhances cholesterol 7alpha hydroxylase (CYP7A1) and multidrug transporter (MDR1) gene expressions to attenuate atherosclerosis); Mus musculus [Krishnamurthy 2016]
- up-regulated (high glucose stimulates bile acid synthesis and induces mRNA expression of cholesterol 7alpha-hydroxylase, the key regulatory gene in bile acid synthesis. Glucose increased ATP levels to inhibit AMPK and induce HNF4alpha to stimulate CYP7A1 gene transcription. Knockdown of ATP-citrate lyase, which converts citrate to acetyl-CoA, decreases histone acetylation, and attenuates glucose induction of CYP7A1 mRNA expression); Homo sapiens [Li 2010b]
- up-regulated (in farnesoid X receptor-deficient and wild-type mice with hypercholesterolemia, injection of 1alpha,25-dihydroxyvitamin D3 consistently reduces levels of plasma and liver cholesterol and farnesoid X receptor small heterodimer partner Shp mRNA, and increases hepatic Cyp7a1 mRNA and protein. The transcription factors, liver receptor homolog-1 (NR5A2) and hepatocyte nuclear factor 4a (NR2A1), are essential for CYP7A1 expression); Homo sapiens [Chow 2014]
- up-regulated (in farnesoid X receptor-deficient and wild-type mice with hypercholesterolemia, injection of 1alpha,25-dihydroxyvitamin D3 consistently reduces levels of plasma and liver cholesterol and farnesoid X receptor small heterodimer partner, Shp, mRNA, and increases hepatic Cyp7a1 mRNA and protein. The transcription factors, liver receptor homolog-1 (NR5A2) and hepatocyte nuclear factor 4a (NR2A1), are essential for CYP7A1 expression); Mus musculus [Chow 2014]
- up-regulated (increase in cholesterol 7alpha-hydroxylase mRNA expression at 16 h (10 h of light) demonstrates a shift in the diurnal rhythm at day 10 postpartum); Rattus norvegicus [Wooton-Kee 2008]
- up-regulated (postpartum: increase in mRNA and protein levels of cholesterol 7alpha-hydroxylase); Mesocricetus auratus [Burke 2009]
- up-regulated (rodent Cyp7a1 expression increases in response to cholesterol-enriched diets, resulting in increased bile acid synthesis); Rattus norvegicus [Wooton-Kee 2010]
- up-regulated (significant increase in Cyp7a1 levels in neonatal hamsters is due to mechanisms independent of the FXR and SHP pathway and cortisol. Precocious expression of Cyp7a1 can not be induced in neonatal hamsters with dexamethasone); Mesocricetus auratus [Burke 2009]
- up-regulated (upregulation of CYP7A1 mRNA in hypercholesterolemic rats treated with extracts from steamed and dried roots of Panax ginseng C.A. Meyer, and upregulation of CYP7A1 mRNA and protein levels by the addition of ginsenosides Ro, Rg3, Re, Rg1, and Rg2 to rat primary hepatocytes); Rattus norvegicus [Kawase 2013]

References:
[Boyd 1973] Boyd, G.S.; Grimwade, A.M.; Lawson, M.E. Studies on rat-liver microsomal cholesterol 7alpha-hydroxylase (1973), Eur. J. Biochem., 37, 334-340.
[Nguyen 1990] Nguyen, L.B.; Shefer, S.; Salen, G.; Ness, G.; Tanaka, R.D.; Packin, V.; Thomas, P.; Shore, V.; Batta, A. Purification of cholesterol 7alpha-hydroxylase from human and rat liver and production of inhibiting polyclonal antibodies (1990), J. Biol. Chem., 265, 4541-4546.
[Chiang 1990] Chiang, J.Y.L.; Miller, W.F.; Lin, G.M. Regulation of cholesterol 7alpha-hydroxylase in the liver. Purification of cholesterol 7alpha-hydroxylase and the immunochemical evidence for the induction of cholesterol 7alpha-hydroxylase by cholestyramine and circadian rhythm (1990), J. Biol. Chem., 265, 3889-3897.
[Ogishima 1987] Ogishima, T.; Deguchi, S.; Okuda, K. Purification and characterization of cholesterol 7alpha-hydroxylase from rat liver microsomes (1987), J. Biol. Chem., 262, 7646-7650.
[Ozasa 1981] Ozasa, S.; Boyd, G.S. Cholesterol 7alpha-hydroxylase of rat liver. Studies on the solubilisation, resolution and reconstitution of the enzyme complex (1981), Eur. J. Biochem., 119, 263-272.
[Nguyen 1996] Nguyen, L.B.; Shefer, S.; Salen, G.; Chiang, J.Y.L.; Patel, M. Cholesterol 7alpha-hydroxylase activities from human and rat liver are modulated in vitro posttranslationally by phosphorylation/dephosphorylation (1996), Hepatology, 24, 1468-1474.
[Yamada 2000] Yamada, M.; Nagatomo, J.; Setoguchi, Y.; Kuroki, N.; Higashi, s.; Setoguchi, T. Circadian Rhytms of sterol 12alpha-hydroxylase, cholesterol 7alpha-hydroxylase and DBP involved in rat cholesterol catabolism (2000), Biol. Chem., 381, 1149-1153.
[Shin 2005] Shin, Y.; Vaziri, N.D.; Willekes, N.; Kim, C.H.; Joles, J.A. Effects of gender on hepatic HMG-CoA reductase, cholesterol 7alpha-hydroxylase, and LDL receptor in hereditary analbuminemia (2005), Am. J. Physiol. Endocrinol. Metab., 289, E993-E998.
[Maeda 2005] Maeda, Y.; Nagatomo, H.; Kuroki, N.; Nagatomo, J.; Uchiyama, F.; Shimozono, K.; Kohno, Y.; Chijiiwa, K. Bile acid biosynthesis during liver regeneration: enzyme activities of cholesterol 7alpha-hydroxylase and 3beta-hydroxy-delta5-C27-steroid dehydrogenase in rats (2005), Ann. Clin. Lab. Sci., 35, 323-328.
[Stroup 2005] Stroup, D.; Ramsaran, J.R. Cholesterol 7alpha-hydroxylase is phosphorylated at multiple amino acids (2005), Biochem. Biophys. Res. Commun., 329, 957-965.
[Wooton-Kee 2008] Wooton-Kee, C.; Cohen, D.; Vore, M. Increased cholesterol 7alpha-hydroxylase expression and size of the bile acid pool in the lactating rat (2008), Am. J. Physiol. Gastrointest. Liver Physiol., 294, G1009-G1016.
[Burke 2009] Burke, K.T.; Horn, P.S.; Tso, P.; Heubi, J.E.; Woollett, L.A. Hepatic bile acid metabolism in the neonatal hamster: expansion of the bile acid pool parallels increased Cyp7a1 expression levels (2009), Am. J. Physiol. Gastrointest. Liver Physiol., 297, G144-G151.
[Li 2009] Li, T.; Ma, H.; Park, Y.J.; Lee, Y.K.; Strom, S.; Moore, D.D.; Chiang, J.Y. Forkhead box transcription factor O1 inhibits cholesterol 7alpha-hydroxylase in human hepatocytes and in high fat diet-fed mice (2009), Biochim. Biophys. Acta, 1791, 991-996.
[Han 2009] Han, S.; Chiang, J.Y. Mechanism of vitamin D receptor inhibition of cholesterol 7alpha-hydroxylase gene transcription in human hepatocytes (2009), Drug Metab. Dispos., 37, 469-478.
[Song 2009] Song, K.H.; Li, T.; Owsley, E.; Strom, S.; Chiang, J.Y. Bile acids activate fibroblast growth factor 19 signaling in human hepatocytes to inhibit cholesterol 7alpha-hydroxylase gene expression (2009), Hepatology, 49, 297-305.
[Nass 2008] Nass, N.; Schoeps, R.; Ulbrich-Hofmann, R.; Simm, A.; Hohndorf, L.; Schmelzer, C.; Raith, K.; Neubert, R.H.; Eder, K. Screening for nutritive peptides that modify cholesterol 7alpha-hydroxylase expression (2008), J. Agric. Food Chem., 56, 4987-4994.
[Xie 2009] Xie, Y.; Blanc, V.; Kerr, T.A.; Kennedy, S.; Luo, J.; Newberry, E.P.; Davidson, N.O. Decreased expression of cholesterol 7alpha-hydroxylase and altered bile acid metabolism in Apobec-1-/- mice lead to increased gallstone susceptibility (2009), J. Biol. Chem., 284, 16860-16871.
[Taniguchi 2008] Taniguchi, M.; Nagao, K.; Inoue, K.; Imaizumi, K. Cholesterol lowering effect of sulfur-containing amino acids added to a soybean protein diet in rats (2008), J. Nutr. Sci. Vitaminol., 54, 448-453.
[Zhang 2009] Zhang, L.; Huang, X.; Meng, Z.; Dong, B.; Shiah, S.; Moore, D.D.; Huang, W. Significance and mechanism of CYP7a1 gene regulation during the acute phase of liver regeneration (2009), Mol. Endocrinol., 23, 137-145.
[Zhou 2009] Zhou, X.; Han, Y.; Liu, J.; Gao, L.; Zhao, J. Decreased protein and gene expression of hepatic cholesterol 7a-hydroxylase associated with dilated endoplasmic reticulum in chronic hypothyroid rats (2009), Pathol. Int., 59, 729-734.
[De Castro-Oros 2010] De Castro-Oros, I.; Pampin, S.; Cofan, M.; Mozas, P.; Pinto, X.; Salas-Salvado, J.; Rodriguez-Rey, J.C.; Ros, E.; Civeira, F.; Pocovi, M. Promoter variant -204A>C of the cholesterol 7alpha-hydroxylase gene: Association with response to plant sterols in humans and increased transcriptional activity in transfected HepG2 cells (2010), Clin. Nutr., 30, 239-246.
[Wooton-Kee 2010] Wooton-Kee, C.; Coy, D.; Athippozhy, A.; Zhao, T.; Jones, B.; Vore, M. Mechanisms for increased expression of cholesterol 7alpha-hydroxylase (Cyp7a1) in lactating rats (2010), Hepatology, 51, 277-285.
[Li 2010a] Li, T.; Owsley, E.; Matozel, M.; Hsu, P.; Novak, C.M.; Chiang, J.Y. Transgenic expression of cholesterol 7alpha-hydroxylase in the liver prevents high-fat diet-induced obesity and insulin resistance in mice (2010), Hepatology, 52, 678-690.
[Song 2010] Song, K.H.; Li, T.; Owsley, E.; Chiang, J.Y. A putative role of micro RNA in regulation of cholesterol 7alpha-hydroxylase expression in human hepatocytes (2010), J. Lipid Res., 51, 2223-2233.
[Li 2010b] Li, T.; Chanda, D.; Zhang, Y.; -SikChoi, H.; Chiang, J. Glucose stimulates cholesterol 7 alpha-hydroxylase gene transcription in human hepatocytes (2010), J. Lipid Res., 51, 832-842.
[Michelini 2012] Michelini, E.; Donati, M.; Aldini, R.; Cevenini, L.; Mezzanotte, L.; Nardini, P.; Foschi, C.; Zvi, I.B.; Cevenini, M.; Montagnani, M.; Marangoni, A.; Roda, A.; Cevenini, R. Dual-color bioluminescent assay using infected HepG2 cells sheds new light on Chlamydia pneumoniae and human cytomegalovirus effects on human cholesterol 7alpha-hydroxylase (CYP7A1) transcription (2012), Anal. Biochem., 430, 92-96.
[Li 2011] Li, T.; Matozel, M.; Boehme, S.; Kong, B.; Nilsson, L.M.; Guo, G.; Ellis, E.; Chiang, J.Y. Overexpression of cholesterol 7alpha-hydroxylase promotes hepatic bile acid synthesis and secretion and maintains cholesterol homeostasis (2011), Hepatology, 53, 996-1006.
[Li 2013] Li, T.; Francl, J.M.; Boehme, S.; Chiang, J.Y. Regulation of cholesterol and bile acid homeostasis by the cholesterol 7alpha-hydroxylase/steroid response element-binding protein 2/microRNA-33a axis in mice (2013), Hepatology, 58, 1111-1121.
[Shinkyo 2011] Shinkyo, R.; Xu, L.; Tallman, K.A.; Cheng, Q.; Porter, N.A.; Guengerich, F.P. Conversion of 7-dehydrocholesterol to 7-ketocholesterol is catalyzed by human cytochrome P450 7A1 and occurs by direct oxidation without an epoxide intermediate (2011), J. Biol. Chem., 286, 33021-33028.
[Kawase 2013] Kawase, A.; Yamada, A.; Gamou, Y.; Tahara, C.; Takeshita, F.; Murata, K.; Matsuda, H.; Samukawa, K.; Iwaki, M. Increased effects of ginsenosides on the expression of cholesterol 7alpha-hydroxylase but not the bile salt export pump are involved in cholesterol metabolism (2013), J. Nat. Med., 67, 545-553.
[Frank 2015] Frank, D.J.; Waddling, C.A.; La, M.; Ortiz de Montellano, P.R. Cytochrome P450 125A4, the third cholesterol C-26 hydroxylase from Mycobacterium smegmatis (2015), Biochemistry, 54, 6909-6916.
[Krishnamurthy 2016] Krishnamurthy, K.; Glaser, S.; Alpini, G.; Cardounel, A.J.; Liu, Z.; Ilangovan, G. Heat shock factor-1 knockout enhances cholesterol 7alpha hydroxylase (CYP7A1) and multidrug transporter (MDR1) gene expressions to attenuate atherosclerosis (2016), Cardiovasc. Res., 111, 74-83.
[Chow 2014] Chow, E.C.; Magomedova, L.; Quach, H.P.; Patel, R.; Durk, M.R.; Fan, J.; Maeng, H.J.; Irondi, K.; Anakk, S.; Moore, D.D.; Cummins, C.L.; Pang, K.S. Vitamin D receptor activation down-regulates the small heterodimer partner and increases CYP7A1 to lower cholesterol (2014), Gastroenterology, 146, 1048-1059.
[Tempel 2014] Tempel, W.; Grabovec, I.; MacKenzie, F.; Dichenko, Y.V.; Usanov, S.A.; Gilep, A.A.; Park, H.W.; Strushkevich, N. Structural characterization of human cholesterol 7alpha-hydroxylase (2014), J. Lipid Res., 55, 1925-1932.
[Fu 2014] Fu, Z.D.; Cui, J.Y.; Klaassen, C.D. Atorvastatin induces bile acid-synthetic enzyme Cyp7a1 by suppressing FXR signaling in both liver and intestine in mice (2014), J. Lipid Res., 55, 2576-2586.
[Lammel Lindemann 2014] Lammel Lindemann, J.A.; Angajala, A.; Engler, D.A.; Webb, P.; Ayers, S.D. Thyroid hormone induction of human cholesterol 7 alpha-hydroxylase (Cyp7a1) in vitro (2014), Mol. Cell. Endocrinol., 388, 32-40.